1-deoxy-D-xylulose 5-phosphate biosynthesis in Leifsonia xyli subsp. xyli (strain CTCB07)

Class: Metabolic intermediate biosynthesis

Sub-pathway: 1-deoxy-D-xylulose 5-phosphate from D-glyceraldehyde 3-phosphate and pyruvate
Step 1 of 1: 1-deoxy-D-xylulose-5-phosphate synthase, gene dxs (Lxx10450), UniProt Q6AFD5, EC 2.2.1.7
  D-glyceraldehyde 3-phosphate + pyruvate + H(+) = 1-deoxy-D-xylulose 5-phosphate + CO2 [RHEA:12605]
  Cofactors: Mg(2+), thiamine diphosphate
  Evidence for the pathway: by sequence model
